Curated chemical-gene interactions, Comparative Toxicogenomics Database
Organism: Danio rerio

The compound binds to protein:
- hrh3 (PMID 10899947)

Interactions in context:
- 4-(1H-imidazol-4-ylmethyl)piperidine promotes the reaction [the compound binds to HRH3 protein] (PMID 10899947)
- clobenpropit inhibits the reaction [the compound binds to HRH3 protein] (PMID 10899947)
- Histamine promotes the reaction [the compound binds to HRH3 protein] (PMID 10899947)

Compound: Guanosine 5'-O-(3-Thiotriphosphate) (MeSH D016244)
